Sprr2a1 (MGI:MGI:1330350)
GO-CAM causal activity model. Organism: Mus musculus.

Annotated activities:
- Sprr2a1 acts causally upstream of or within response to estradiol [PMID 15232223]
- Sprr2a1 acts causally upstream of or within regulation of cell shape [PMID 9888996]
- Sprr2a1 has structural constituent of cytoskeleton [PMID 9888996]